Aspartate carbamoyltransferase (gene PYRB, UniProt Q6G3F3, HMDBP12492); also called Aspartate transcarbamylase, ATCase

Organism: Bartonella henselae str. Houston-1
EC: 2.1.3.2
Domains: OTCace (PF00185), OTCace_N (PF02729)

Pathways
Alanine, aspartate and glutamate metabolism (map00250); Biosynthesis of cofactors (map01240); Pyrimidine metabolism (map00240); UMP biosynthesis via de novo pathway

Associated metabolites
Carbamoyl

Gene Ontology
Biological process: cellular amino acid metabolic process; 'de novo' pyrimidine nucleobase biosynthetic process; 'de novo' UMP biosynthetic process
Molecular function: amino acid binding; aspartate carbamoyltransferase activity

References
PMID 15210978